EC 5.1.2.2: mandelate racemase (BRENDA) (part 3 of 4)
Reaction: (S)-Mandelate = (R)-mandelate
kcat in Pseudomonas putida: 1.96 s-1 for (S)-2-chloromandelate (mutant V29I/Y45F, pH 7.5, 25°C) [Yang 2017]; 2.35 s-1 for (S)-2-chloromandelate (mutant V22I/V29I, pH 7.5, 25°C) [Yang 2017]; 2.4 s-1 for (R)-2-chloromandelate (mutant V22I/Y45F, pH 7.5, 25°C) [Yang 2017]; 2.47 s-1 for (S)-2-chloromandelate (mutant V22I, pH 7.5, 25°C) [Yang 2017]; 2.51 s-1 for (S)-2-chloromandelate (mutant V22I/Y45F, pH 7.5, 25°C) [Yang 2017]; 2.57 s-1 for (R)-2-chloromandelate (mutant V22I/V29I/Y54F, pH 7.5, 25°C) [Yang 2017]; 2.6 s-1 for (R)-2-chloromandelate (mutant V22I/V29I, pH 7.5, 25°C) [Yang 2017]; 3.49 s-1 for (S)-2-chloromandelate (mutant V22I/V29I/Y54F, pH 7.5, 25°C) [Yang 2017]
kcat/KM in Pseudomonas putida: 1100 mM-1 s-1 for (S)-Mandelate (recombinant mandelate racemase, replacement of the N-terminal hexahistidine tag by a StrepII-tag appears to ameliorate the folding problem yielding a single enzyme species, Na-HEPES buffer (0.1 M, pH 7.5), 3.3 mM MgCl2) [Narmandakh 2010]; 1200 mM-1 s-1 for (S)-Mandelate (recombinant mandelate racemase, represents correctly folded enzyme with N-terminal hexahistidine tag, in Na-HEPES buffer (0.1 M, pH 7.5), 3.3 mM MgCl2) [Narmandakh 2010]; 7300 mM-1 s-1 for (S)-Mandelate (recombinant mandelate racemase, putative misfolded form with N-terminal hexahistidine tag, Na-HEPES buffer (0.1 M, pH 7.5), 3.3 mM MgCl2) [Narmandakh 2010]; 8000 mM-1 s-1 for (S)-Mandelate (recombinant mandelate racemase, fusion protein bearing an N-terminal StrepII-tag and a C-terminal decahistidine tag, Na-HEPES buffer (0.1 M, pH 7.5), 3.3 mM MgCl2) [Narmandakh 2010]; 1.4 mM-1 s-1 for (S)-trifluorolactate (pH 7.5, 25°C, recombinant wild-type enzyme) [Nagar 2011]; 1.6 mM-1 s-1 for (R)-trifluorolactate (pH 7.5, 25°C, recombinant wild-type enzyme) [Nagar 2011]; 620 mM-1 s-1 for (S)-Mandelate (pH 7.5, 25°C, recombinant wild-type enzyme) [Nagar 2011]; 650 mM-1 s-1 for (R)-mandelate (pH 7.5, 25°C, recombinant wild-type enzyme) [Nagar 2011]; 9.79 mM-1 s-1 for (R)-mandelamide (pH 7.5, 25°C, wild-type enzyme) [Gu 2014]; 17.1 mM-1 s-1 for (R)-mandelamide (pH 7.5, 25°C, mutant V26L) [Gu 2014]; 20.1 mM-1 s-1 for (2R)-2-naphthylglycolate (pH 7.5, 25°C, wild-type enzyme, in presence of 20 mM MgCl2) [Gu 2014]; 34 mM-1 s-1 for (2R)-2-naphthylglycolate (pH 7.5, 25°C, mutant V22I) [Gu 2014]; 38 mM-1 s-1 for (2R)-2-naphthylglycolate (pH 7.5, 25°C, wild-type enzyme) [Gu 2014]; 85 mM-1 s-1 for (2R)-2-naphthylglycolate (pH 7.5, 25°C, mutant V29L) [Gu 2014]; 249 mM-1 s-1 for (R)-3-chloromandelate (pH 7.5, 25°C, wild-type enzyme) [Gu 2014]; 259 mM-1 s-1 for (R)-3-chloromandelate (pH 7.5, 25°C, mutant Y54F) [Gu 2014]; 294 mM-1 s-1 for (R)-3-chloromandelate (pH 7.5, 25°C, mutant V26S) [Gu 2014]; 300 mM-1 s-1 for (R)-3-chloromandelate (pH 7.5, 25°C, mutant V22I) [Gu 2014]; 305 mM-1 s-1 for (R)-3-chloromandelate (pH 7.5, 25°C, mutant V29L) [Gu 2014]; 349 mM-1 s-1 for (R)-3-chloromandelate (pH 7.5, 25°C, mutant Y54L) [Gu 2014]; 429 mM-1 s-1 for (R)-3-chloromandelate (pH 7.5, 25°C, mutant Y54A) [Gu 2014]; 502 mM-1 s-1 for (R)-3-chloromandelate (pH 7.5, 25°C, mutant Y54I) [Gu 2014]; 509 mM-1 s-1 for (R)-3-chloromandelate (pH 7.5, 25°C, mutant V22L) [Gu 2014]
kcat/KM in Pseudomonas putida: 515 mM-1 s-1 for (R)-3-chloromandelate (pH 7.5, 25°C, mutant V26I/Y54I) [Gu 2014]; 531 mM-1 s-1 for (R)-3-chloromandelate (pH 7.5, 25°C, mutant L319F) [Gu 2014]; 533 mM-1 s-1 for (R)-3-chloromandelate (pH 7.5, 25°C, mutant Y54V) [Gu 2014]; 821 mM-1 s-1 for (R)-3-chloromandelate (pH 7.5, 25°C, mutant V26I) [Gu 2014]; 916 mM-1 s-1 for (R)-3-chloromandelate (pH 7.5, 25°C, mutant V26L) [Gu 2014]; 1300 mM-1 s-1 for (R)-3-chloromandelate (pH 7.5, 25°C, mutant V26I/Y54V) [Gu 2014]; 0.056 mM-1 s-1 for (S)-2-chloromandelate (wild-type enzyme, pH 7.5, 25°C) [Yang 2017]; 0.061 mM-1 s-1 for (R)-2-chloromandelate (wild-type enzyme, pH 7.5, 25°C) [Yang 2017]; 0.106 mM-1 s-1 for (R)-2-chloromandelate (mutant Y45F, pH 7.5, 25°C) [Yang 2017]; 0.118 mM-1 s-1 for (R)-2-chloromandelate (mutant V22I, pH 7.5, 25°C) [Yang 2017]; 0.121 mM-1 s-1 for (R)-2-chloromandelate (mutant V29I, pH 7.5, 25°C) [Yang 2017]; 0.122 mM-1 s-1 for (S)-2-chloromandelate (mutant Y45F, pH 7.5, 25°C) [Yang 2017]; 0.124 mM-1 s-1 for (S)-2-chloromandelate (mutant V22I, pH 7.5, 25°C) [Yang 2017]; 0.128 mM-1 s-1 for (S)-2-chloromandelate (mutant V29I, pH 7.5, 25°C) [Yang 2017]; 0.15 mM-1 s-1 for (R)-2-chloromandelate (mutant V22I/Y45F, pH 7.5, 25°C) [Yang 2017]; 0.159 mM-1 s-1 for (S)-2-chloromandelate (mutant V22I/V29I, pH 7.5, 25°C) [Yang 2017]; 0.172 mM-1 s-1 for (R)-2-chloromandelate (mutant V22I/V29I, pH 7.5, 25°C) [Yang 2017]; 0.174 mM-1 s-1 for (R)-2-chloromandelate (mutant V29I/Y45F, pH 7.5, 25°C) [Yang 2017]; 0.177 mM-1 s-1 for (R)-2-chloromandelate (mutant V22I/V29I/Y54F, pH 7.5, 25°C) [Yang 2017]; 0.177 mM-1 s-1 for (S)-2-chloromandelate (mutant V22I/Y45F, pH 7.5, 25°C) [Yang 2017]; 0.185 mM-1 s-1 for (S)-2-chloromandelate (mutant V29I/Y45F, pH 7.5, 25°C) [Yang 2017]; 0.195 mM-1 s-1 for (S)-2-chloromandelate (mutant V22I/V29I/Y54F, pH 7.5, 25°C) [Yang 2017]
Specific activity in Pseudomonas putida: 193 µmol/min/mg [Hegeman 1970a]; 195 µmol/min/mg [Hegeman 1970b]; applicability of the electrochemical quarz crystal nanobalance technique to measure the adsorption behavior of an enzyme and its substrate at a platinum electrode [Brosseau 2005]; 0.00057 µmol/min/mg (wild-type enzyme, pH 7.5, 25°C, substrate (S)-2-chloromandelate) [Yang 2017]; 0.00065 µmol/min/mg (wild-type enzyme, pH 7.5, 25°C, substrate (R)-2-chloromandelate) [Yang 2017]; 0.00089 µmol/min/mg (mutant Y45F, pH 7.5, 25°C, substrate (R)-2-chloromandelate) [Yang 2017]; 0.00103 µmol/min/mg (mutant V29I, pH 7.5, 25°C, substrate (R)-2-chloromandelate) [Yang 2017]; 0.00118 µmol/min/mg (mutant Y45F, pH 7.5, 25°C, substrate (S)-2-chloromandelate) [Yang 2017]; 0.00125 µmol/min/mg (mutant V22I, pH 7.5, 25°C, substrate (R)-2-chloromandelate) [Yang 2017]; 0.00133 µmol/min/mg (mutant V29I, pH 7.5, 25°C, substrate (S)-2-chloromandelate) [Yang 2017]; 0.00134 µmol/min/mg (mutant V29I/Y45F, pH 7.5, 25°C, substrate (S)-2-chloromandelate) [Yang 2017]; 0.00143 µmol/min/mg (mutant V22I, pH 7.5, 25°C, substrate (S)-2-chloromandelate) [Yang 2017]; 0.00143 µmol/min/mg (mutant V22I/Y45F, pH 7.5, 25°C, substrate (R)-2-chloromandelate) [Yang 2017]; 0.00149 µmol/min/mg (mutant V22I/V29I, pH 7.5, 25°C, substrate (S)-2-chloromandelate) [Yang 2017]; 0.00152 µmol/min/mg (mutant V29I/Y45F, pH 7.5, 25°C, substrate (R)-2-chloromandelate) [Yang 2017]; 0.00155 µmol/min/mg (mutant V22I/V29I, pH 7.5, 25°C, substrate (R)-2-chloromandelate) [Yang 2017]; 0.00174 µmol/min/mg (mutant V22I/V29I/Y54F, pH 7.5, 25°C, substrate (R)-2-chloromandelate) [Yang 2017]; 0.00175 µmol/min/mg (mutant V22I/Y45F, pH 7.5, 25°C, substrate (S)-2-chloromandelate) [Yang 2017]; 0.00194 µmol/min/mg (mutant V22I/V29I/Y54F, pH 7.5, 25°C, substrate (S)-2-chloromandelate) [Yang 2017]
Function in Pseudomonas putida: physiological function (enzyme catalyzes the Mg2+-dependent 1,1-proton transfer that interconverts the enantiomers of mandelate) [Narmandakh 2010]; the enzyme's 20s loop likely undergoes a significant conformational change upon binding (R)-mandelate [Nagar 2014]; development and evaluation of a virtual mutant screening method based on the binding energy in the transition state, the method is beneficial in enzyme rational redesign and helps to better understand the catalytic properties of the enzyme, and it is effective in predicting the trend of mutational effects on catalysis, molecular dynamic simulation, overview [Gu 2014]; significance of Ser139 in mandelate racemization, the active site residue S139 forms a hydrogen bond with one carboxyl oxygen of the substrate mandelate, residues S139 and E317 of mandelate racemase have a synergistic effect on transition state stabilization, overview [Gu 2012]; the thermal stability of mandelate racemase is investigated through molecular dynamics simulations in the temperature range of 30-90°C [Meshach Paul 2017]; enzyme molecular dynamics simulation and molecular docking [Yang 2017]; evolution (mandelate racemase is a member of the enolase superfamily. The ability of the enzyme to form and deprotonate a Schiff-base intermediate furnishes a mechanistic link to other alpha/beta-barrel enzymes utilizing Schiff-base chemistry and is in accord with the sequence- and structure-based hypothesis that members of the metal-dependent enolase superfamily and the Schiff-base-forming N-acetylneuraminate lyase superfamily and aldolases share a common ancestor) [Nagar 2015a]; role for the Broensted acid-base catalysts of mandelate racemase in transition state stabilization. Enzyme-catalyzed abstraction of an alpha-proton from a carbon acid substrate with a high pKa. Residues Lys166 and His297 play dual roles in catalysis: they act as Broensted acid-base catalysts, and they stabilize both the enolate moiety and phenyl ring of the altered substrate in the transition state [Nagar 2015b]; physiological function (mandelate racemase catalyzes the interconversion of the enantiomers of mandelate) [Nagar 2015b]
Variants in Pseudomonas putida: N197A (Kcat for (R)-mandelate reduced 30fold, Kcat for (S)-mandelate reduced 179fold relative to wild-type) [Neidhart 1988]; D270N (structure of D270N with (S)-atrolactate bound in the active site reveals no geometric alterations when compared to the structure of the wild type enzyme complexed with (S)-atrolactate, with the exception that the side chain of His297 is tilted and displaced about 0.5A away from Asn270 and towards the (S)-atrolactate. The turnover number for both (R)-mandelate and (S)-mandelate are reduced 10000fold) [Schafer 1996]; H297N (H297N has no detectable mandelate racemase activity. However, H297N catalyzes the stereospecific elimination of Br- from racemic p-(bromomethyl)mandelate to give p-(methyl)benzoylformate in 45% yield at a rate equal to that measured for wild type enzyme) [Landro 1991]; H297N H297N, which is inactive as a racemase catalyzes the stereospecific exchange of the alpha-proton of S- but not R-mandelate with solvent D2O at a rate that is 30% of that of the wild type enzyme [Gerlt 1992]; K166E (K166R retains low level of racemase activity. K166R mutant catalyzes the elimination of Br- from only the (R)-enantiomer of (R,S)-p-(bromomethyl)mandelate) [Kallarakal 1995]; E317Q (E317Q with 3400fold reduced turnover number for (R)-mandelate and 29000fold reduced turnover number for (S)-mandelate. E317Q mutant enzyme does not catalyze detectable elimination of Br- from either enantiomer of p-(bromomethyl)mandelate. E317Q mutant enzyme is irreversibly inactivated by racemic alpha-phenylglycidate at a rate comparable to that measured for wild type enzyme) [Mitra 1995]; N197A (turnover number is reduced 30fold for (R)-mandelate and 179fold for (S)-mandelate relative to wild-type enzyme. The ratio of turnover number to Km-value is reduced 208fold for (R)-mandelate and 556fold for (S)-mandelate, 3.5fold reduction in affinity for the substrate analogue (R)-atrolactate, but 51fold and 18fold reduction in affinity for alpha-hydroxybenzylphosphonate and benzohydroxamate, respectively) [ST.Maurice 2000]; N197A (slight activating effect of sucrose on mutant enzyme efficiency. In presewnce of polymeric viscosogens poly(ethylene glycol) and Ficoll, no effect on turnover number or the ratio of turnover number and Km-value for the wild-type enzyme is observed) [St Maurice 2002]; F52W (compared to wild-type enzyme the catalytic preference of the mutant enzyme is reversed and catalytic efficiency is reduced. Mutant enzyme exhibits higher affinity for (R)-mandelate than for (S)-mandelate, and a higher turnover number with (S)-mandelate as the substrate, relative to that with (R)-mandelate) [Siddiqi 2005]
Variants in Pseudomonas putida: F52W/Y54W (compared to wild-type enzyme the catalytic preference of the mutant enzyme is reversed and catalytic efficiency is reduced. Mutant enzyme exhibits higher affinity for (R)-mandelate than for (S)-mandelate, and a higher turnover number with (S)-mandelate as the substrate, relative to that with (R)-mandelate) [Siddiqi 2005]; Y54Q (compared to wild-type enzyme the catalytic preference of the mutant enzyme is reversed and catalytic efficiency is reduced. Mutant enzyme exhibits higher affinity for (R)-mandelate than for (S)-mandelate, and a higher turnover number with (S)-mandelate as the substrate, relative to that with (R)-mandelate) [Siddiqi 2005]; A25V (Catalytic efficiencies (kcat/Km) for all mutants are reduced between 6- and 40fold with the exception of V22I, V26A, V29L, and V22I/V29L which have near wildtype efficiencies with mandelate) [Bourque 2008]; A25V (variation of the hydrophobic loop, decrease in catalytic efficiency) [Bourque 2008]; T24S (Catalytic efficiencies (kcat/Km) for all mutants are reduced between 6- and 40fold with the exception of V22I, V26A, V29L, and V22I/V29L which have near wildtype efficiencies with mandelate) [Bourque 2008]; T24S (variation of the hydrophobic loop, decrease in catalytic efficiency) [Bourque 2008]; V22A (Catalytic efficiencies (kcat/Km) for all mutants are reduced between 6- and 40fold with the exception of V22I, V26A, V29L, and V22I/V29L which have near wildtype efficiencies with mandelate) [Bourque 2008]; V22A (variation of the hydrophobic loop, decrease in catalytic efficiency) [Bourque 2008]; V22F (Catalytic efficiencies (kcat/Km) for all mutants are reduced between 6- and 40fold with the exception of V22I, V26A, V29L, and V22I/V29L which have near wildtype efficiencies with mandelate) [Bourque 2008]; V22F (variation of the hydrophobic loop, decrease in catalytic efficiency) [Bourque 2008]; V22I (Catalytic efficiencies (kcat/Km) for all mutants are reduced between 6- and 40fold with the exception of V22I, V26A, V29L, and V22I/V29L which have near wildtype efficiencies with mandelate) [Bourque 2008]; V22I (variation of the hydrophobic loop. For mandelate, catalytic efficiency similar to wild-type. For substrate 2-naphthylglycolate, increase in catalytic efficiency) [Bourque 2008]; V22I/V29L (Catalytic efficiencies (kcat/Km) for all mutants are reduced between 6- and 40fold with the exception of V22I, V26A, V29L, and V22I/V29L which have near wildtype efficiencies with mandelate) [Bourque 2008]
Variants in Pseudomonas putida: V22I/V29L (variation of the hydrophobic loop, catalytic efficiency similar to wild-type) [Bourque 2008]; V26A (Catalytic efficiencies (kcat/Km) for all mutants are reduced between 6- and 40fold with the exception of V22I, V26A, V29L, and V22I/V29L which have near wildtype efficiencies with mandelate) [Bourque 2008]; V26A (variation of the hydrophobic loop, catalytic efficiency similar to wild-type) [Bourque 2008]; V26A/V29L (Catalytic efficiencies (kcat/Km) for all mutants are reduced between 6- and 40fold with the exception of V22I, V26A, V29L, and V22I/V29L which have near wildtype efficiencies with mandelate) [Bourque 2008]; V26A/V29L (variation of the hydrophobic loop, decrease in catalytic efficiency) [Bourque 2008]; V26F (Catalytic efficiencies (kcat/Km) for all mutants are reduced between 6- and 40fold with the exception of V22I, V26A, V29L, and V22I/V29L which have near wildtype efficiencies with mandelate) [Bourque 2008]; V26F (variation of the hydrophobic loop, decrease in catalytic efficiency) [Bourque 2008]; V26L (Catalytic efficiencies (kcat/Km) for all mutants are reduced between 6- and 40fold with the exception of V22I, V26A, V29L, and V22I/V29L which have near wildtype efficiencies with mandelate) [Bourque 2008]; V26L (variation of the hydrophobic loop, decrease in catalytic efficiency) [Bourque 2008]; V29A (Catalytic efficiencies (kcat/Km) for all mutants are reduced between 6- and 40fold with the exception of V22I, V26A, V29L, and V22I/V29L which have near wildtype efficiencies with mandelate) [Bourque 2008]; V29A (variation of the hydrophobic loop, decrease in catalytic efficiency) [Bourque 2008]; V29F (Catalytic efficiencies (kcat/Km) for all mutants are reduced between 6- and 40fold with the exception of V22I, V26A, V29L, and V22I/V29L which have near wildtype efficiencies with mandelate) [Bourque 2008]; V29F (variation of the hydrophobic loop, decrease in catalytic efficiency) [Bourque 2008]; V29L (Catalytic efficiencies (kcat/Km) for all mutants are reduced between 6- and 40fold with the exception of V22I, V26A, V29L, and V22I/V29L which have near wildtype efficiencies with mandelate) [Bourque 2008]; V29L (variation of the hydrophobic loop. For mandelate, catalytic efficiency similar to wild-type. For substrate 2-naphthylglycolate, increase in catalytic efficiency) [Bourque 2008]; A25V (site-directed mutagenesis) [Lietzan 2012]; T24S (site-directed mutagenesis) [Lietzan 2012]; V22A (site-directed mutagenesis) [Lietzan 2012]
Variants in Pseudomonas putida: V22F (site-directed mutagenesis) [Lietzan 2012]; V22I (site-directed mutagenesis) [Lietzan 2012]; V26A (site-directed mutagenesis) [Lietzan 2012]; V26A/V29L (site-directed mutagenesis) [Lietzan 2012]; V26F (site-directed mutagenesis) [Lietzan 2012]; V26L (site-directed mutagenesis) [Lietzan 2012]; V29A (site-directed mutagenesis) [Lietzan 2012]; V29F (site-directed mutagenesis) [Lietzan 2012]; V29L (site-directed mutagenesis) [Lietzan 2012]; Y54F (site-directed mutagenesis) [Lietzan 2012]; Y54L (site-directed mutagenesis) [Lietzan 2012]; C92S/C264S/K166C (site-directed mutagenesis) [Nagar 2014]; development and evaluation of a virtual mutant screening method for non-natural substrates based on the binding energy in the transition state, the method is beneficial in enzyme rational redesign and helps to better understand the catalytic properties of the enzyme, and it is effective in predicting the trend of mutational effects on catalysis, molecular dynamic simulation, overview [Gu 2014]; V26I (site-directed mutagenesis, the mutant shows 2fold higher catalytic efficiency towards R-mandelamide than the wild-type enzyme) [Gu 2014]; V26I/Y54V (site-directed mutagenesis, the mutant shows 5.2fold higher catalytic efficiency towards (3R)-3-chloromandelic acid than the wild-type enzyme) [Gu 2014]; V29L (site-directed mutagenesis, the mutant shows 2fold higher catalytic efficiency towards R-2-naphthylglycolate than the wild-type enzyme) [Gu 2014]; S139A (site-directed mutagenesis, the mutation leads to a significant reduction of catalytic efficiency by about 45fold and 60fold in R to S and S to R directions) [Gu 2012]; evaluation of design of mandelate racemase with higher stability, usage of structural enzyme analysis for reengineering of mandelate racemase for enhanced thermal stability [Meshach Paul 2017]; directed evolution of mandelate racemase by a high-throughput screening method, overview [Yang 2017]; V22I (site-directed mutagenesis, kinetic analysis) [Yang 2017]; V22I/V29I (site-directed mutagenesis, kinetic analysis) [Yang 2017]; V22I/V29I/Y54F (site-directed mutagenesis, the mutant shows 3.5fold greater relative activity as compared to the wild-type enzyme. The enhanced catalytic efficiency mainly arises from the elevated kcat, kinetic analysis) [Yang 2017]; V22I/Y54F (site-directed mutagenesis, kinetic analysis) [Yang 2017]; V29I (site-directed mutagenesis, kinetic analysis) [Yang 2017]; V29I/Y54F (site-directed mutagenesis, kinetic analysis) [Yang 2017]
Variants in Pseudomonas putida: Y54F (site-directed mutagenesis, kinetic analysis) [Yang 2017]; H297N (site-directed mutagenesis, analysis of ligand binding, kinetics) [Nagar 2015b]; K166C (site-directed mutagenesis, analysis of ligand binding, kinetics) [Nagar 2015b]; K166M (site-directed mutagenesis, analysis of ligand binding, kinetics) [Nagar 2015b]; K166M/H297N (site-directed mutagenesis, analysis of ligand binding, kinetics) [Nagar 2015b]; Comparison of the binding affinities of the mutant variants with the intermediate/transition state analogues benzohydroxamate and cyclohexanecarbohydroxamate reveals that cationPi/N-Pi interactions between His297 and the hydroxamate/hydroximate moiety and the phenyl ring of benzohydroxamate contribute approximately 0.26 and 0.91 kcal/mol to binding, respectively, while interactions with Lys166 contribute approximately 1.74 and 1.74 kcal/mol, respectively. Lys166 contributes over 2.93 kcal/mol to the binding of (R)-atrolactate, and His297 contributes 2.46 kcal/mol to the binding of (S)-atrolactate [Nagar 2015b]
Subunits in Pseudomonas putida: tetramer (4 * 69500, SDS-PAGE) [Kenyon 1979]; More striking structural similarity of mandelate racemase with muconate lactonizing enzyme [Gerlt 1992]; octamer 8 * 39000 [Gerlt 1992]; homooctamer (generated from a tetramer of dimers) [Lietzan 2012]; the enzyme is composed of three distinct structural domains: an N-terminal capping domain consisting of a three-stranded beta-sheet with an antiparallel four-alpha-helix bundle, a central domain consisting of a (beta/alpha)7 beta-barrel, and a short C-terminal domain composed of external beta-strands [Lietzan 2012]
Molecular weight in Pseudomonas putida: 69500 Da (4 * 69500, SDS-PAGE) [Kenyon 1979]; 278000 Da [Kenyon 1979]; 200000 Da (gel filtration) [Hegeman 1970a, Hegeman 1970b]; 39000 8 * 39000 [Gerlt 1992]; 42000 Da (SDS-PAGE) [Choi 2007]; 40700 Da (mutants V22A, V26A and V29A) [Bourque 2008]; 40710 Da (mutants V26A/V26L and T24S) [Bourque 2008]; 40730 Da (wild type) [Bourque 2008]; 40740 Da (mutants V22I, V26L and V29L) [Bourque 2008]; 40760 Da (mutants A25V and V22I/V29L) [Bourque 2008]; 40780 Da (mutants V22F, V26F and V29F) [Bourque 2008]
pH optimum in Pseudomonas putida: 7.5-8 [Hegeman 1970b]; 7-8.5 (wild type enzyme) [Schafer 1996]; 7.5 (assay at) [Bourque 2007, Bourque 2008, Narmandakh 2010, Nagar 2011, Lietzan 2012, Nagar 2014, Gu 2014, Yang 2017]
Temperature optimum in Pseudomonas putida: 25 °C (assay at) [Bourque 2007, Bourque 2008, Narmandakh 2010, Nagar 2011, Lietzan 2012, Nagar 2014, Gu 2014, Yang 2017]
Thermal stability in Pseudomonas putida: the thermal stability of mandelate racemase is investigated through molecular dynamics simulations in the temperature range of 30-90°C, structural alterations at increasing temperatures, overview. Radius of gyration, surface accessibility, and secondary structure content suggest the instability of mandelate racemase at high temperatures [Meshach Paul 2017]
Stability in Pseudomonas putida: recombinant enzyme exhibits only a slight loss of activity when the enzyme is dialyzed without 200 mM NaCl at 4°C for 8 h, a loss of 20% of its activity when the enzyme is stored for 1 h on ice in the absence of BSA (but stable in the presence of 0.1% BSA), and a 30% reduction in Vmax after storage for 20 days at -70°C in the presence of 200 mM NaCl [Narmandakh 2010]
Crystal structure in Pseudomonas putida: X-ray crystal structure of mandelate racemase solved at 2.5 A resolution, reveals that the sescondary, tertiary and quarternary structures of mandelate racemase and muconate lactonizing enzyme are remarkably similar [Neidhart 1990a]; identification of the active site and possible catalytic residues at 2.5 A resolution [Neidhart 1991]; crystallographic evidence for stereospecific alkylation by (R)-alpha-phenylglycidate [Gerlt 1992]; of mutant K166R [Kallarakal 1995]; mutant E317Q [Mitra 1995]; purified recombinant homooctameric wild-type enzyme complexed with two analogues of the putative aci-carboxylate intermediate, benzohydroxamate and Cupferron, X-ray diffraction structure at 2.2 A resolution [Lietzan 2012]; wild-type and C92S/C264S/K166C mutant enzymes in complex with inhibitors benzilate, 3,3,3-trifluoro-2-hydroxy-2-(trifluoromethyl)-propanoate and tratronate, hanging drop vapor diffusion method, mixing of 0.002 ml of each protein and reservoir solution, the protein solution contains for 3,3,3-trifluoro-2-hydroxy-2-(trifluoromethyl)-propanoate-enzyme crystals 3.3 mM MgCl2, 1 mM inhibitor, and HEPES, 50 mM, pH 7.5, and for the reservoir solution 20% w/v, 120 mM glycine, 70 mM KNO3, and 0.1 M Tris-HCl, pH 8.0, for tartronate-enzyme crystals , 6.0 mg/ml protein, 3.3 mM MgCl2, 20 mM sodium tartronate, and 50 mM HEPES, pH 7.5, and 14% w/v PEG 1500 , 100 mM glycine, and 0.1 M triethanolamin, pH 8.5, as reservoir solution, and for mutant enzyme-benzilate crystals, mutant protein in 3.3 mM MgCl2, 20 mM benzilate, and 50 mM HEPES, pH 7.5, reservoir solution containing 15% w/v PEG 1500, 150 mM glycine, 50 mM NaCl, and 0.1 M HEPES, pH 7.5, equilibration against 0.5 ml reservoir solution, 21°C, and 50% humidity, X-ray diffraction structure determination and analysis at 1.68-1.89 A resolution [Nagar 2014]
Cloning in Pseudomonas putida: expression in Escherichia coli [Tsou 1990, Ransom 1988]; expressed ind Escherichia coli [Choi 2007]; Recombinant MR from is overproduced from Escherichia coli strain BL21(DE3) cells transformed with a pET-15b plasmid containing the MR open reading frame. This construct encodes the MR gene product with an N-terminal hexahistidine tag. Mutants are produced by site-directed mutagenesis [Bourque 2008]; cloning of fusions proteins in Escherichia coli [Narmandakh 2010]; overexpression in Escherichia coli strain BL21(DE3) [Nagar 2011]; overexpression of Strep-tagged wild-type and mutant enzymes in Escherichia coli strain BL21(DE3) [Lietzan 2012]; gene mdlA, genetic library construction, recombinant expression of His-tagged wild-type and mutant enzymes in Escherichia coli strain BL21(DE3) [Yang 2017]
Purification in Pseudomonas putida: wild type and mutant K166R [Kallarakal 1995]; wild type and mutant E317Q [Mitra 1995]; by metal ion affinity chromatography [Bourque 2008]; purification of recombinant MR as a fusion protein with an N-terminal hexahistidine tag using immobilized-nickel ion affinity chromatography and elution with a linear gradient of EDTA [Narmandakh 2010]; recombinant Strep-tagged wild-type and mutant enzymes from Escherichia coli strain BL21(DE3) by affinity chromatography and dialysis [Lietzan 2012]; recombinant His-tagged wild-type and mutant enzymes from Escherichia coli strain BL21(DE3) by nickel affinity chromatography [Yang 2017]
Application in Pseudomonas putida: analysis (direct kinetic assay for mandelate racemase using circular dichroic measurement) [Sharp 1979]; synthesis (DEAE-cellulose-immobilized mandelate racemase can be efficiently used in repeated batch reactions for the racemization of (R)-mandelic acid under mild conditions) [Strauss 2000]; biotechnology (the demonstrated application of a membrane bioreactor will be a useful method for large-scale dynamic kinetic resulution (DKR) of mandelic acid and for possible other bioconversions in organic media) [Choi 2007]; mandelate racemase from Pseudomonas putida is a promising candidate for the dynamic kinetic resolution of alpha-hydroxy carboxylic acids [Meshach Paul 2017]
Names used in Pseudomonas putida: MR [ST.Maurice 2000, Bourque 2007]; mandelate racemase [Bourque 2007, Choi 2007, Bourque 2008, Narmandakh 2010]; mdlA [Meshach Paul 2017, Yang 2017]
KM (mM) in Pseudomonas putida: 0.25 D-mandelate L-mandelate [Gerlt 1992]

References:
[Neidhart 1990a] Neidhart, D.J.; Kenyon, G.L.; Gerlt, J.A.; Petsko, G.A. Mandelate racemase and muconate lactonizing enzyme are mechanistically distinct and structurally homologous (1990), Nature, 347, 692-694.
[Tsou 1990] Tsou, A.Y.; Ransom, S.C.; Gerlt, J.A.; Buechter, D.D.; Babbitt, P.C.; Kenyon, G.L. Mandelate pathway of Pseudomonas putida: sequence relationships involving mandelate racemase, (S)-mandelate dehydrogenase, and benzoylformate decarboxylase and expression of benzoylformate decarboxylase in Escherichia coli (1990), Biochemistry, 29, 9856-9862.
[Neidhart 1988] Neidhart, D.J.; Powers, V.M.; Kenyon, G.L.; Tsou, A.Y.; Ransom, S.C.; Gerlt, J.A.; Petsko, G.A. Preliminary X-ray data on crystals of mandelate racemase (1988), J. Biol. Chem., 263, 9268-9270.
[Ransom 1988] Ransom, S.C.; Gerlt, J.A.; Powers, V.M.; Kenyon, G.L. Cloning, DNA sequence analysis, and expression in Escherichia coli of the gene for mandelate racemase from Pseudomonas putida (1988), Biochemistry, 27, 540-545.
[Kenyon 1979] Kenyon, G.L.; Hegeman, G.D. Mandelate racemase (1979), Adv. Enzymol. Relat. Areas Mol. Biol., 50, 325-360.
[Hegeman 1970a] Hegeman, G.D. Mandelate racemase (Pseudomonas putida) (1970), Methods Enzymol., 17, 670-674.
[Hegeman 1970b] Hegeman, G.D.; Rosenberg, E.Y.; Kenyon, G.L. Mandelic acid racemase from Pseudomonas putida. Purification and properties of the enzyme (1970), Biochemistry, 9, 4029-4036.
[Schafer 1996] Schafer, S.L.; Barrett, W.C.; Kallarakal, A.T.; Mitra, B.; Kozarich, J.W.; Gerlt, J.A. Mechanism of the reaction catalyzed by mandelate racemase: structure and mechanistic properties of the D270N mutant (1996), Biochemistry, 35, 5662-5669.
[Sharp 1979] Sharp, T.R.; Hegeman, G.D.; Kenyon, G.L. A direct kinetic assay for mandelate racemase using circular dichroic measurements (1979), Anal. Biochem., 94, 329-334.
[Landro 1991] Landro, J.A.; Kallarakal, A.T.; Ransom, S.C.; Gerlt, J.A.; Kozarich, J.W.; Neidhart, D.J.; Kenyon, G.L. Mechanism of the reaction catalyzed by mandelate racemase. 3. Asymmetry in reactions catalyzed by the H297N mutant (1991), Biochemistry, 30, 9274-9281.
[Neidhart 1991] Neidhart, D.J.; Howell, P.L.; Petsko, G.A.; Powers, V.M.; Li, R.; Kenyon, G.L.; Gerlt, J.A. Mechanism of the reaction catalyzed by mandelate racemase. 2. Crystal structure of mandelate racemase at 2.5-A resolution: identification of the active site and possible catalytic residues (1991), Biochemistry, 30, 9264-9273.
[Gerlt 1992] Gerlt, J.A.; Kenyon, G.L.; Kozarich, J.W.; Neidhart, D.J.; Petsko, G.A.; Powers, V.M. Mandelate racemase and class-related enzymes (1992), Curr. Opin. Struct. Biol., 2, 736-742.
[Kallarakal 1995] Kallarakal, A.T.; Mitra, B.; Kozarich, J.W.; Gerlt, J.A.; Clifton, J.G.; Petsko, G.A.; Kenyon, G.L. Mechanism of the reaction catalyzed by mandelate racemase: structure and mechanistic properties of the K166R mutant (1995), Biochemistry, 34, 2788-2797.
[Mitra 1995] Mitra, B.; Kallarakal, A.T.; Kozarich, J.W.; Gerlt, J.A.; Clifton, J.G.; Petsko, G.A.; Kenyon, G.L. Mechanism of the reaction catalyzed by mandelate racemase: importance of electrophilic catalysis by glutamic acid 317 (1995), Biochemistry, 34, 2777-2787.
[ST.Maurice 2000] ST.Maurice, M.; Bearne, S.L. Reaction intermediate analogues for mandelate racemase: interaction between Asn 197 and the alpha-hydroxyl of the substrate promotes catalysis (2000), Biochemistry, 39, 13324-13335.
[St Maurice 2002] St Maurice, M.; Bearne, S.L. Kinetics and thermodynamics of mandelate racemase catalysis (2002), Biochemistry, 41, 4048-4058.
[Strauss 2000] Strauss, U.T.; Kandelbauer, A.; Faber, K. Stabilization and activity-enhancement of mandelate racemase from Pseudomonas putida ATCC 12336 by immobilization (2000), Biotechnol. Lett., 22, 515-520.
[Siddiqi 2005] Siddiqi, F.; Bourque, J.R.; Jiang, H.; Gardner, M.; St Maurice, M.; Blouin, C.; Bearne, S.L. Perturbing the hydrophobic pocket of mandelate racemase to probe phenyl motion during catalysis (2005), Biochemistry, 44, 9013-9021.
[Brosseau 2005] Brosseau, C.L.; St.Maurice, M.; Bearne, S.L.; Roscoe, S.G. Electrochemical quartz crystal nanobalance (EQCN) studies of the adsorption behaviour of an enzyme, mandelate racemase, and its substrate, mandelic acid, on Pt (2005), Electrochim. Acta, 50, 1289-1297.
[Bourque 2007] Bourque, J.R.; Burley, R.K.; Bearne, S.L. Intermediate analogue inhibitors of mandelate racemase: N-Hydroxyformanilide and cupferron (2007), Bioorg. Med. Chem. Lett., 17, 105-108.
[Choi 2007] Choi, W.J.; Lee, K.Y.; Kang, S.H.; Lee, S.B. Biocatalytic enantioconvergent separation of racemic mandelic acid (2007), Sep. Purif. Technol., 53, 178-182.
[Bourque 2008] Bourque, J.R.; Bearne, S.L. Mutational analysis of the active site flap (20s loop) of mandelate racemase (2008), Biochemistry, 47, 566-578.
[Narmandakh 2010] Narmandakh, A.; Bearne, S.L. Purification of recombinant mandelate racemase: improved catalytic activity (2010), Protein Expr. Purif., 69, 39-46.
[Nagar 2011] Nagar, M.; Narmandakh, A.; Khalak, Y.; Bearne, S.L. Redefining the minimal substrate tolerance of mandelate racemase. Racemization of trifluorolactate (2011), Biochemistry, 50, 8846-8852.
[Lietzan 2012] Lietzan, A.D.; Nagar, M.; Pellmann, E.A.; Bourque, J.R.; Bearne, S.L.; St Maurice, M. Structure of mandelate racemase with bound intermediate analogues benzohydroxamate and cupferron (2012), Biochemistry, 51, 1160-1170.
[Nagar 2014] Nagar, M.; Lietzan, A.D.; St Maurice, M.; Bearne, S.L. Potent inhibition of mandelate racemase by a fluorinated substrate-product analogue with a novel binding mode (2014), Biochemistry, 53, 1169-1178.
[Gu 2014] Gu, J.; Liu, M.; Guo, F.; Xie, W.; Lu, W.; Ye, L.; Chen, Z.; Yuan, S.; Yu, H. Virtual screening of mandelate racemase mutants with enhanced activity based on binding energy in the transition state (2014), Enzyme Microb. Technol., 55, 121-127.
[Gu 2012] Gu, J.; Yu, H. The role of residue S139 of mandelate racemase: synergistic effect of S139 and E317 on transition state stabilization (2012), J. Biomol. Struct. Dyn., 30, 585-593.
[Meshach Paul 2017] Meshach Paul, D.; Chadah, T.; Senthilkumar, B.; Sethumadhavan, R.; Rajasekaran, R. Structural distortions due to missense mutations in human formylglycine-generating enzyme leading to multiple sulfatase deficiency (2017), J. Biomol. Struct. Dyn., 36, 3575-3585.
[Yang 2017] Yang, C.; Ye, L.; Gu, J.; Yang, X.; Li, A.; Yu, H. Directed evolution of mandelate racemase by a novel high-throughput screening method (2017), Appl. Microbiol. Biotechnol., 101, 1063-1072 .
[Nagar 2015a] Nagar, M.; Wyatt, B.N.; St Maurice, M.; Bearne, S.L. Inactivation of mandelate racemase by 3-hydroxypyruvate reveals a potential mechanistic link between enzyme superfamilies (2015), Biochemistry, 54, 2747-2757 .
[Nagar 2015b] Nagar, M.; Bearne, S.L. An additional role for the Broensted acid-base catalysts of mandelate racemase in transition state stabilization (2015), Biochemistry, 54, 6743-6752 .